Regulon: IscR regulon
Organism: Shewanella sp MR-7
Source: RegPrecise 3
Regulator type: Transcription factor
Regulation mode: repressor
Size: 11 genes in 5 operons
Method: comparative genomics reconstruction; positions are relative to the first gene's start codon
Biological process: Iron-sulfur cluster biogenesis
Effector: Iron-sulfur cluster redox state
Regulator family: Rrf2
Regulator locus tag: Shewmr7_1818
Regulog: IscR - Shewanellaceae

Regulated operons:
- erpA. Site: ATACTTGAACAAAATAGTCAGGTAA at -64 (score 5.8). Genes: erpA (Shewmr7_2971): ErpA, essential respiratory protein A / probable iron binding protein from the HesB_IscA_SufA family.
- nfuA. Site: AATTCTTACTAAAACACTCAGGTAT at -46 (score 5). Genes: nfuA (Shewmr7_3880): NfuA Fe-S protein maturation.
- dnrN. Site: ATGCCCGACTAATTTAGTCAGGATT at -90 (score 5.2). Genes: dnrN (Shewmr7_3627): Nitric oxide-dependent regulator DnrN or NorA.
- iscR-iscS-iscU-iscA-hscB-hscA-fdx. Sites: ATACTTGAGTGTTTTACTAGGTTTT at -90 (score 5.4); ATACTTGACTGAAATACTCAGGTAT at -65 (score 6.4). Genes: iscR (Shewmr7_1818): Iron-sulfur cluster regulator IscR; iscS (Shewmr7_1819): Cysteine desulfurase (EC 2.8.1.7), IscS subfamily; iscU (Shewmr7_1820): Iron-sulfur cluster assembly scaffold protein IscU; iscA (Shewmr7_1821): Iron binding protein IscA for iron-sulfur cluster assembly; hscB (Shewmr7_1822): Chaperone protein HscB; hscA (Shewmr7_1823): Chaperone protein HscA; fdx (Shewmr7_1824): ferredoxin, 2Fe-2S type, ISC system.
- ygbA. Site: TTATCCGAGTGACAGACTAAGGTAT at -29 (score 4.4). Genes: ygbA (Shewmr7_0295): hypothetical protein involved in nitrosative stress.
